Hypothetical scheme of the sphingolipid biosynthetic pathway in C
Biosynthesis and Immunogenicity of Glucosylceramide in Cryptococcus neoformans and Other Human Pathogens . Ryan Rhome, et al. Eukaryot Cell. 2007 Oct;6(10):1715-1726. PMC2043385, F1

Hypothetical scheme of the sphingolipid biosynthetic pathway in C. neoformans. Sphingolipid molecules are boldfaced, and enzymes are italicized. Question marks indicate enzymes or activities that have not been identified or observed. Hydroxyl groups in parentheses indicate that this group may be absent, creating the corresponding nonhydroxylated form. SPT, serine palmitoyltransferase; SBK, sphingoid base kinase; P, phosphate; SBPP, sphingoid base phosphate phosphatase; SBPL, sphingoid base phosphate lyase; Cer, ceramide; Cdase, ceramidase; des, desaturase; Gcs1, glucosylceramide synthase; GCdase, glucosylceramidase; MIPC, mannosyl-inositol phosphorylceramide; M(IP)2C, mannosyl diinositol phosphate ceramide; M2IPC, dimannosyl-inositol phosphorylceramide.
